A compound

## Properties
  Formula: C15H23N5O15P2
  Exact mass: 575.0666
  Mol weight: 575.32

## Reactions
  GTP + alpha-D-Arabinopyranose 1-phosphate <=> Diphosphate + this compound (R12825, EC 2.7.7.-)

## Pathways
  Amino sugar and nucleotide sugar metabolism (map00520)
  Metabolic pathways (map01100)
  Biosynthesis of nucleotide sugars (map01250)

## Classification
  Nucleotide sugars [br08020.html] > Monosaccharides vs nucleotides

Name of this compound: GDP-D-arabinopyranose
KEGG compound C17269
Also called: GDP-alpha-D-arabinopyranose

## Cross-references
  PubChem: 497619657
